A compound

## Properties
  Formula: C16H27N4O8P2S
  Exact mass: 497.1025
  Mol weight: 497.42

## Reactions
  3-Methyl-2-oxobutanoic acid + Thiamin diphosphate <=> this compound + CO2 (R07599, EC 1.2.4.4)
  this compound + Enzyme N6-(lipoyl)lysine <=> [Dihydrolipoyllysine-residue (2-methylpropanoyl)transferase] S-(2-methylpropanoyl)dihydrolipoyllysine + Thiamin diphosphate (R07600, EC 1.2.4.4)

## Pathways
  Valine, leucine and isoleucine degradation (map00280)
  Lipoic acid metabolism (map00785)

Name of this compound: 2-Methyl-1-hydroxypropyl-ThPP
KEGG compound C15976
Also called: 2-Methyl-1-hydroxypropyl-TPP

## Cross-references
  PubChem: 47205289
  ChEBI: 48522
  J-GLOBAL: J2.799.841K
